Pathophysiology of Primary Cilia: Signaling and Proteostasis Regulation
Pathophysiology of Primary Cilia: Signaling and Proteostasis Regulation. Emanuela Senatore, et al. Front Cell Dev Biol. 2022;10:833086. PMC9130585, F2

Interplay between UPS/autophagy and signaling pathways in cilia dynamics. (A) UPS and autophagy inhibit ciliogenesis. The E3 ligase MIB1 ubiquitylates PCM1, TALPID3 and CEP131, targeting them to the proteasome, while ubiquitylation of CEP290 by MIB1 prevents its binding to TALPID3, inhibiting the formation of DAVs. OFD1 retains BBS4 at pericentriolar satellites and prevents BBSome assembly. Accumulation of KIF2C and CP110 at basal body, inhibition of acting remodeling by MYH9 and proteolysis of IFT20 by autophagy prevent cilium elongation. The inhibition of autophagy genes by the nuclear factor NR1H4 is indicated below. (B) Positive role of UPS and autophagy in ciliogenesis. Centrosomal TALPID3/CEP290/Rab8 complex supports DAVs formation. UBR5 ubiquitylates and targets CSPP1 to pericentriolar satellites. Multiprotein complexes assembled by PCM1, CEP131 and NEK10 at pericentriolar matrix contribute to cilium formation. SCF E3 ligase complex ubiquitylates and degrades Dvl2, destabilizing HEF1. Similarly, CUL3 ubiquitylates and degrades Trichoplein, thus inhibiting AurA. NPHP5 accumulates at centrosome forming complexes with centrosomal CEP290 and TALPID3. Pericentriolar OFD1 is degraded through the autophagy pathway, allowing BBS4 to relocalize at ciliary compartment. Similarly, autophagic degradation of MYH9 leads to actin remodeling underlying to axoneme formation. CP110 is also degraded through autophagy leading to axoneme growth. PPARα promotes the transcription of autophagy genes. In absence of Shh ligand (Shh off), SMO is ubiquitylated by an unknown ciliary ligase and transported out of cilium by the IFT27/BBSome complex. Here, SMO is ubiquitylated and degraded by the E3 ligase HERC4. SUFU sequestrates Gli proteins within the cilium. Following binding to Shh ligand (Shh on), PTCH1 receptor exits out of cilium and is degraded through autophagy. Transport of SMO within the cilium activates GliA proteins and induces Shh-dependent nuclear gene transcription. (C) Cilium disassembly induced by proteolytic machineries. NPHP5 is ubiquitylated and delocalized by BBS11 or degraded by MARCH7. Phosphorylation of Dvl2 by Wnt5a stabilizes HEF1 and induces its binding to AurA. Localization of HEF1/AurA complex at basal body induces phosphorylation and activation of HDAC6. Following EGFR stimulation, USP8 deubiquitylates and activates Trichoplein which, in turn, stimulates AurA. Increase of cAMP levels by AC activates PKA. Phosphorylation by PKA primes OFD1 to ubiquitylation and proteolysis through a praja2-proteasome pathway. Similarly, PKA phosphorylates the pro-ciliogenic kinase NEK10, promoting its ubiquitylation by CHIP and consequent proteasomal degradation.

Automatic matches of the figure's words to Homo sapiens gene names (unchecked): CEP290, CEP131, NR1H4, PCM1, KIF2C, OFD1, BBS4, MYH9, SHH, SUFU, IFT27, CSPP1, NEK10, PTCH1, EGFR
